Glyoxylate and dicarboxylate metabolism in Corynebacterium striatum
Subsystem of iCstr1115FB23 (BioModels MODEL2304270002), a genome-scale metabolic model of Corynebacterium striatum. It holds 22 reactions and 27 genes.

1. Acetyl-CoA C-acetyltransferase, EC 2.3.1.9
   2 Acetyl-CoA ⇌ Acetoacetyl-CoA + Coenzyme A  (default)
   Genes: I6I72_RS07995 [I6I72_07995] or I6I72_RS02460 [I6I72_02460] or I6I72_RS03815 [I6I72_03815]
   Rhea 21036, 21037; KEGG R00238; MetaNetX MNXR95194

2. Catalase, EC 1.11.1.21, 1.11.1.6
   2 Hydrogen peroxide → 2 H2O + O2  (default)
   Genes: I6I72_RS06165 [I6I72_06165]
   Rhea 20309, 20310; KEGG R00009; MetaNetX MNXR96455

3. Formyl coa hydrolase, EC 3.1.2.10
   Formyl-CoA(4-) + H2O → Coenzyme A + Formate + H+  (default)
   Genes: I6I72_RS13045 [I6I72_13045]
   Rhea 19741, 19742; KEGG R00521; MetaNetX MNXR99473

4. Formate dehydrogenase, EC 1.2.1.2
   Formate + Nicotinamide adenine dinucleotide → CO2 + Nicotinamide adenine dinucleotide - reduced  (default)
   Genes: fdhD [I6I72_04740] or (I6I72_RS01990 [I6I72_01990] and fdnG [I6I72_01995])
   Rhea 15985, 15986; KEGG R00519; MetaNetX MNXR99475

5. FORAMD, EC 3.5.1.49
   Formamide + H2O → Formate + Ammonium  (default)
   Rhea 21948, 21949; KEGG R00524; MetaNetX MNXR99615

6. Glycolaldehyde dehydrogenase, EC 1.2.1.21
   Glycolaldehyde + H2O + Nicotinamide adenine dinucleotide → Glycolate + 2 H+ + Nicotinamide adenine dinucleotide - reduced  (default)
   Genes: exaC [I6I72_08920]
   Rhea 20001, 20002; KEGG R01333; MetaNetX MNXR100060

7. Glycolate oxidase, EC 1.1.3.15
   Glycolate + O2 → Glyoxylate + Hydrogen peroxide  (default)
   Genes: I6I72_RS01730 [I6I72_01730]
   Rhea 25311, 25312; KEGG R00475; MetaNetX MNXR100338

8. Glyoxalate carboligase, EC 4.1.1.47
   2 Glyoxylate + H+ → 2-Hydroxy-3-oxopropanoate + CO2  (default)
   Genes: I6I72_RS03535 [I6I72_03535]
   Rhea 10136, 10137; KEGG R00013; MetaNetX MNXR100303

9. Hydroxypyruvate isomerase, EC 5.3.1.22
   Hydroxypyruvate ⇌ 2-Hydroxy-3-oxopropanoate  (default)
   Rhea 11952, 11953; KEGG R01394; MetaNetX MNXR100692

10. Glycolate dehydrogenase (NAD), EC 1.1.1.26, 1.1.1.29, 1.1.1.79
   Glyoxylate + H+ + Nicotinamide adenine dinucleotide - reduced → Glycolate + Nicotinamide adenine dinucleotide  (default)
   Genes: I6I72_RS10645 [I6I72_10645] or I6I72_RS05240 [I6I72_05240]
   Rhea 18229, 18230; KEGG R00717; MetaNetX MNXR100331

11. Glycolate dehydrogenase (NADP), EC 1.1.1.79
   Glyoxylate + H+ + Nicotinamide adenine dinucleotide phosphate - reduced → Glycolate + Nicotinamide adenine dinucleotide phosphate  (default)
   Genes: I6I72_RS10645 [I6I72_10645]
   Rhea 10992, 10993; KEGG R00465; MetaNetX MNXR100332

12. Glutamine synthetase, EC 6.3.1.2
   ATP + L-Glutamate + Ammonium → ADP + L-Glutamine + H+ + Phosphate  (default)
   Genes: I6I72_RS11270 [I6I72_11270] or glnA [I6I72_11430]
   Rhea 16169, 16170; KEGG R00253; MetaNetX MNXR100024

13. Hydroxypyruvate reductase (NADH), EC 1.1.1.26, 1.1.1.29, 1.1.1.81
   H+ + Hydroxypyruvate + Nicotinamide adenine dinucleotide - reduced → (R)-Glycerate + Nicotinamide adenine dinucleotide  (default)
   Genes: I6I72_RS10645 [I6I72_10645]
   Rhea 17905, 17906; KEGG R01388; MetaNetX MNXR100325

14. Glycerate kinase, EC 2.7.1.31
   ATP + (R)-Glycerate → 3-Phospho-D-glycerate + ADP + H+  (default)
   Genes: I6I72_RS12845 [I6I72_12845] or I6I72_RS11950 [I6I72_11950]
   Rhea 23516, 23517; KEGG R01514; MetaNetX MNXR100328

15. Glycerate kinase, EC 2.7.1.165, 2.7.1.31
   ATP + (R)-Glycerate → D-Glycerate 2-phosphate + ADP + H+  (default)
   Genes: I6I72_RS12845 [I6I72_12845] or I6I72_RS11950 [I6I72_11950]
   Rhea 27377, 27378; KEGG R08572; MetaNetX MNXR100329

16. Hydroxypyruvate reductase (NADPH), EC 1.1.1.79, 1.1.1.81
   H+ + Hydroxypyruvate + Nicotinamide adenine dinucleotide phosphate - reduced → (R)-Glycerate + Nicotinamide adenine dinucleotide phosphate  (default)
   Genes: I6I72_RS10645 [I6I72_10645]
   Rhea 18657, 18658; KEGG R01392; MetaNetX MNXR100336

17. Malate dehydrogenase, EC 1.1.1.299, 1.1.1.37
   L-Malate + Nicotinamide adenine dinucleotide ⇌ H+ + Nicotinamide adenine dinucleotide - reduced + Oxaloacetate  (default)
   Genes: I6I72_RS10545 [I6I72_10545] or I6I72_RS10845 [I6I72_10845] or I6I72_RS13455 [I6I72_13455]
   Rhea 21432, 21433; KEGG R00342; MetaNetX MNXR101439

18. Citrate synthase, EC 2.3.3.1, 2.3.3.16, 2.3.3.3
   Acetyl-CoA + H2O + Oxaloacetate → Citrate + Coenzyme A + H+  (default)
   Genes: I6I72_RS03005 [I6I72_03005]
   Rhea 16845, 16846; KEGG R00351; MetaNetX MNXR96920

19. Propionyl-CoA carboxylase, EC 6.4.1.3
   ATP + Bicarbonate + Propanoyl-CoA → ADP + H+ + (S)-Methylmalonyl-CoA + Phosphate  (default)
   Genes: I6I72_RS03985 [I6I72_03985] and I6I72_RS04030 [I6I72_04030]
   Rhea 23720, 23721; KEGG R01859; MetaNetX MNXR103100

20. Glycine hydroxymethyltransferase, reversible, EC 2.1.2.1
   L-Serine + 5,6,7,8-Tetrahydrofolate ⇌ Glycine + H2O + 5,10-Methylenetetrahydrofolate  (default)
   Genes: glyA [I6I72_02175]
   Rhea 15481, 15482; KEGG R00945; MetaNetX MNXR100142

21. Glycine Cleavage System, EC 1.4.4.2, 1.8.1.4, 2.1.2.10
   Glycine + Nicotinamide adenine dinucleotide + 5,6,7,8-Tetrahydrofolate → CO2 + 5,10-Methylenetetrahydrofolate + Nicotinamide adenine dinucleotide - reduced + Ammonium  (default)
   Genes: gcvH [I6I72_11455] or gcvT [I6I72_11460] or gcvP [I6I72_11465] or (gcvH [I6I72_11455] and gcvP [I6I72_11465])
   Rhea 27758, 27759; KEGG R01221; MetaNetX MNXR100330

22. Glycine cleavage system, cytosol, EC 1.4.4.2, 1.8.1.4, 2.1.2.10
   CO2 + 5,10-Methylenetetrahydrofolate + Nicotinamide adenine dinucleotide - reduced + Ammonium → Glycine + Nicotinamide adenine dinucleotide + 5,6,7,8-Tetrahydrofolate  (default)
   Genes: gcvT [I6I72_11460]
   Rhea 27758, 27759; KEGG R01221; MetaNetX MNXR100330

Genes: I6I72_RS07995, I6I72_RS02460, I6I72_RS03815, I6I72_RS06165, I6I72_RS03005, I6I72_RS13045, fdhD, I6I72_RS01990, fdnG, exaC, glyA, I6I72_RS11270, glnA, I6I72_RS03535, I6I72_RS12845, I6I72_RS11950, gcvH, gcvT, gcvP, I6I72_RS10645, I6I72_RS05240, I6I72_RS01730, I6I72_RS10545, I6I72_RS10845, I6I72_RS13455, I6I72_RS03985, I6I72_RS04030